Pyruvate metabolism in an organism that the file does not name
Subsystem of Published model iCR744, a genome-scale metabolic model of an organism that the file does not name. It holds 6 reactions and 7 genes.
The model file names no subsystems; reactions are grouped by the subsystem or pathway that their identifiers have in BiGG, VMH, KEGG or MetaCyc, so a group may be only a fragment of its pathway.

reaction | equation | compartment | EC | gene rule | PMID
ALCD2x: alcohol dehydrogenase (ethanol: NAD) | etoh + nad ⇌ acald + h + nadh | cytoplasm | 1.1.1.1, 1.1.1.71 | Rfer_2865 | -
ACALDi: acetaldehyde dehydrogenase (acetylating) | acald + coa + nad → accoa + h + nadh | cytoplasm | - | Rfer_0455 | -
ACOAH: acetyl-CoA hydrolase | accoa + h2o → ac + coa + h | cytoplasm | 3.1.2.1 | Rfer_0716 | -
ACKr: acetate kinase | ac + atp ⇌ actp + adp | cytoplasm | 2.7.2.1, 2.7.2.15 | Rfer_2975 | -
PTAr: phosphotransacetylase | accoa + pi ⇌ actp + coa | cytoplasm | 2.3.1.8 | Rfer_0262 | -
ACS: acetyl-CoA synthetase | ac + atp + coa → accoa + amp + ppi | cytoplasm | 6.2.1.1 | Rfer_2581 or Rfer_3963 | -

Genes: Rfer_0455, Rfer_2865, Rfer_2975, Rfer_0716, Rfer_2581, Rfer_3963, Rfer_0262